A lipid-related gene of Arabidopsis thaliana (LIPID MAPS Proteome Database).

EC Number: 3.1.3.95
Summary: Has 3'-phosphatase activity against both phosphatidylinositol-3,5-bisphosphate (PtdIns3,5P2) and Phosphatidylinositol-3-phosphate (PtdIns3P). The in vitro activity was higher with PtdIns3,5P2 than with PtdIns3P.
Biophysicochemical Properties: Kinetic parameters: KM=201.7 uM for PtdIns3P {ECO:0000269 PubMed:19901554, ECO:0000269 PubMed:22324391}; KM=146 uM for PtdIns3,5P(2) {ECO:0000269 PubMed:19901554, ECO:0000269 PubMed:22324391}; Vmax=94.3 pmol/min/mg enzyme with PtdIns3P as substrate {ECO:0000269 PubMed:19901554, ECO:0000269 PubMed:22324391}; Vmax=142.6 pmol/min/mg enzyme with PtdIns3,5P(2) as substrate {ECO:0000269 PubMed:19901554, ECO:0000269 PubMed:22324391};
Catalytic Activity: 1-phosphatidyl-1D-myo-inositol 3,5- bisphosphate + H(2)O = 1-phosphatidyl-1D-myo-inositol 5-phosphate + phosphate. {ECO:0000269 PubMed:19901554, ECO:0000269 PubMed:22324391, ECO:0000305 PubMed:20967218}.
Catalytic Activity: 1-phosphatidyl-1D-myo-inositol 3-phosphate + H(2)O = 1-phosphatidyl-1D-myo-inositol + phosphate. {ECO:0000269 PubMed:19901554, ECO:0000269 PubMed:20967218, ECO:0000269 PubMed:22324391}.
Disruption Phenotype: No visible phenotype in normal conditions. Impaired accumulation of PtdIns5P in response to stress such as dehydration, leading to an increased resistance. {ECO:0000269 PubMed:20967218, ECO:0000269 PubMed:22324391}.
Function: Phosphatase with phosphoinositide 3'-phosphatase activity that can use phosphatidylinositol-3-phosphate (PtdIns3P) and phosphatidylinositol-3,5-diphosphate (PtdIns3,5P(2)) as substrates and produces phosphatidylinositol-5-phosphate (PtdIns5P); participates in pathway(s) that transfer gene regulatory signals to the nucleus. Required for recovery after water deprivation, via the accumulation of PtdIns5P upon dehydration; high PtdIns5P levels mediate ATX1 cytoplasmic localization, thus down-regulating the expression of ATX1- dependent genes. Confers sensitivity to soil-water-deficit stress. {ECO:0000269 PubMed:19901554, ECO:0000269 PubMed:20967218, ECO:0000269 PubMed:22324391}.
Induction: Accumulates upon dehydration. {ECO:0000269 PubMed:19901554}.
Similarity: Belongs to the protein-tyrosine phosphatase family. Non-receptor class myotubularin subfamily. {ECO:0000305}.
Similarity: Contains 1 GRAM domain. {ECO:0000305}.
Similarity: Contains 1 myotubularin phosphatase domain. {ECO:0000255 PROSITE-ProRule:PRU00669}.
Subcellular Location: Cytoplasm {ECO:0000269 PubMed:22324391}. Endosome membrane {ECO:0000269 PubMed:22324391}; Peripheral membrane protein {ECO:0000269 PubMed:22324391}. Note=Present in granular particles of varying abundance and size at the cell periphery and throughout the cytoplasm.
Tissue Specificity: Mostly expressed in siliques and leaves (including hydathodes), and, to a lower extent, in flowers and roots. {ECO:0000269 PubMed:22324391}.
Reactome pathways: PI Metabolism; Synthesis of PIPs at the early endosome membrane; Synthesis of PIPs at the late endosome membrane; Synthesis of PIPs at the plasma membrane
GO function: phosphatidylinositol-3,5-bisphosphate 3-phosphatase activity (IDA); phosphatidylinositol-3-phosphatase activity (IDA); protein tyrosine phosphatase activity (IEA)
GO process: cellular response to water deprivation (IEP); intracellular signal transduction (IMP); regulation of response to water deprivation (IMP)
GO component: cytoplasmic vesicle (IDA); endosome (IEA); membrane (IEA)
Domains: GRAM domain; Myotubularin-like phosphatase domain; Pleckstrin homology-like domain; Protein-tyrosine phosphatase, active site; Protein-tyrosine phosphatase-like

Name of this entry: AT3G10550, Myotubularin 1 (Arabidopsis thaliana).